Organism: Homo sapiens

Receptors in cell-cell communication lists:
EPHA2 (Ephrin type-A receptor 2): listed by Baccin 2019 (via LIANA), CellCall (via LIANA), CellChatDB (via LIANA), CellChatDB v2, CellPhoneDB (via LIANA), CellPhoneDB v5, CellTalkDB, Cellinker (via LIANA), ConnectomeDB2025, EMBRACE (via LIANA), ICELLNET (via LIANA), ICELLNET v2, LIANA consensus, LRdb, NicheNet v1, NicheNet v2, OmniPath ligrecextra, Pavlicev 2017, Ramilowski 2015, Raredon 2019, connectomeDB2020, iTALK; EPHA signalling; cell-cell contact; Signaling by Ephrin; ligand-receptor; Growth factor: Ephrins; plasma membrane ligand; literature supported; stimulation; Ephrins; PMID 15114347, 24003208, 11114742, 9330863, 9245480, 15777695, 22568954, 20505120, 22570727, 20228801, 33961781
EPHA3 (Ephrin type-A receptor 3): listed by Baccin 2019 (via LIANA), CellCall (via LIANA), CellChatDB (via LIANA), CellChatDB v2, CellPhoneDB v5, CellTalkDB, Cellinker (via LIANA), ConnectomeDB2025, EMBRACE (via LIANA), HPMR (via LIANA), ICELLNET (via LIANA), ICELLNET v2, LIANA consensus, LRdb, NicheNet v1, NicheNet v2, OmniPath ligrecextra, Pavlicev 2017, Ramilowski 2015, Raredon 2019, connectomeDB2020, iTALK; EPHA signalling; cell-cell contact; Signaling by Ephrin; ligand-receptor; Growth factor: Ephrins; plasma membrane ligand; literature supported; stimulation; Ephrins; PMID 15114347, 24003208, 11114742, 9330863, 9751130, 9195962, 9245480, 20697431, 22568954, 25993310, 22242939, 19823572, 21071413, 9576626, 33961781, 18988627, 23331499
EPHA4 (Ephrin type-A receptor 4): listed by Baccin 2019 (via LIANA), CellCall (via LIANA), CellChatDB (via LIANA), CellChatDB v2, CellPhoneDB (via LIANA), CellPhoneDB v5, CellTalkDB, Cellinker (via LIANA), ConnectomeDB2025, EMBRACE (via LIANA), HPMR (via LIANA), ICELLNET v2, LIANA consensus, LRdb, NicheNet v1, NicheNet v2, OmniPath ligrecextra, Pavlicev 2017, Ramilowski 2015, Raredon 2019, connectomeDB2020, iTALK; EPHA signalling; cell-cell contact; Signaling by Ephrin; ligand-receptor; Growth factor: Ephrins; plasma membrane ligand; literature supported; stimulation; Ephrins; PMID 15114347, 24003208, 11114742, 9330863, 8755474, 22568954, 23385583, 23959867, 9576626, 19836338, 33961781, 23812375, 18988627, 23331499
EPHA5 (Ephrin type-A receptor 5): listed by Baccin 2019 (via LIANA), CellCall (via LIANA), CellChatDB (via LIANA), CellChatDB v2, CellPhoneDB (via LIANA), CellPhoneDB v5, CellTalkDB, Cellinker (via LIANA), ConnectomeDB2025, EMBRACE (via LIANA), HPMR (via LIANA), ICELLNET v2, LIANA consensus, LRdb, NicheNet v1, NicheNet v2, OmniPath ligrecextra, Pavlicev 2017, Ramilowski 2015, connectomeDB2020, iTALK; EPHA signalling; cell-cell contact; Signaling by Ephrin; ligand-receptor; Growth factor: Ephrins; plasma membrane ligand; inferred from the human pair; literature supported; stimulation; PMID 15114347, 24003208, 11114742, 9330863, 10531456, 22568954, 9267020, 23331499, 18988627
EPHA7 (Ephrin type-A receptor 7): listed by Baccin 2019 (via LIANA), CellCall (via LIANA), CellChatDB (via LIANA), CellChatDB v2, CellPhoneDB (via LIANA), CellPhoneDB v5, CellTalkDB, Cellinker (via LIANA), ConnectomeDB2025, EMBRACE (via LIANA), ICELLNET (via LIANA), ICELLNET v2, LIANA consensus, LRdb, NicheNet v1, NicheNet v2, OmniPath ligrecextra, Pavlicev 2017, Ramilowski 2015, connectomeDB2020, iTALK; EPHA signalling; cell-cell contact; Signaling by Ephrin; ligand-receptor; Growth factor: Ephrins; plasma membrane ligand; inferred from the human pair; literature supported; stimulation; PMID 15114347, 24003208, 11114742, 10366629, 22568954, 23331499, 9576626, 18988627
EPHA8 (Ephrin type-A receptor 8): listed by Baccin 2019 (via LIANA), CellCall (via LIANA), CellChatDB (via LIANA), CellChatDB v2, CellPhoneDB (via LIANA), CellPhoneDB v5, CellTalkDB, Cellinker (via LIANA), ConnectomeDB2025, EMBRACE (via LIANA), HPMR (via LIANA), ICELLNET v2, LIANA consensus, LRdb, NicheNet v1, NicheNet v2, OmniPath ligrecextra, Pavlicev 2017, Ramilowski 2015, connectomeDB2020, iTALK; EPHA signalling; cell-cell contact; Signaling by Ephrin; ligand-receptor; Growth factor: Ephrins; plasma membrane ligand; inferred from the human pair; literature supported; stimulation; PMID 15114347, 24003208, 11114742, 9330863, 11416136, 22568954, 23331499, 9576626
EPHA1 (Ephrin type-A receptor 1): listed by CellCall (via LIANA), CellChatDB (via LIANA), CellChatDB v2, CellPhoneDB (via LIANA), CellPhoneDB v5, CellTalkDB, Cellinker (via LIANA), ConnectomeDB2025, EMBRACE (via LIANA), ICELLNET v2, LIANA consensus, LRdb, NicheNet v1, NicheNet v2, OmniPath ligrecextra, Pavlicev 2017, Ramilowski 2015, connectomeDB2020, iTALK; EPHA signalling; cell-cell contact; Signaling by Ephrin; ligand-receptor; Growth factor: Ephrins; plasma membrane ligand; putative; PMID 15114347, 24003208, 11114742, 22568954, 28589441
EPHB2 (Ephrin type-B receptor 2): listed by Baccin 2019 (via LIANA), CellChatDB (via LIANA), CellChatDB v2, CellPhoneDB (via LIANA), CellPhoneDB v5, CellTalkDB, Cellinker (via LIANA), ConnectomeDB2025, EMBRACE (via LIANA), ICELLNET v2, LIANA consensus, LRdb, NicheNet v1, NicheNet v2, OmniPath ligrecextra, Ramilowski 2015, Raredon 2019, connectomeDB2020, iTALK; EPHA signalling; cell-cell contact; Signaling by Ephrin; ligand-receptor; Growth factor: Ephrins; plasma membrane ligand; inferred from the human pair; literature supported; stimulation; Ephrins; PMID 15107857, 15114347, 24003208, 22568954
EPHA6 (Ephrin type-A receptor 6): listed by Baccin 2019 (via LIANA), CellCall (via LIANA), CellTalkDB, Cellinker (via LIANA), ConnectomeDB2025, EMBRACE (via LIANA), LIANA consensus, LRdb, NicheNet v1, NicheNet v2, OmniPath ligrecextra, Ramilowski 2015, connectomeDB2020, iTALK; plasma membrane ligand; inferred from the human pair; literature supported; stimulation; PMID 11114742, 9330863, 22568954, 9576626, 23331499
EPHB6 (Ephrin type-B receptor 6): listed by Baccin 2019 (via LIANA), CellTalkDB, EMBRACE (via LIANA), LIANA consensus, LRdb, NicheNet v1, NicheNet v2, OmniPath ligrecextra, Ramilowski 2015, connectomeDB2020, iTALK; plasma membrane ligand; literature supported; predicted; PMID 26198319, 32196115, 15107857
EPHB1 (Ephrin type-B receptor 1): listed by CellTalkDB, EMBRACE (via LIANA), LIANA consensus, LRdb, NicheNet v1, NicheNet v2, OmniPath ligrecextra, Ramilowski 2015, connectomeDB2020, iTALK; plasma membrane ligand; literature supported; predicted; PMID 9245480
EPHA10 (Ephrin type-A receptor 10): listed by CellTalkDB, Cellinker (via LIANA), ConnectomeDB2025, LIANA consensus, LRdb, NicheNet v1; inferred from the human pair; predicted; PMID 11114742, 15777695
ADAM10 (Disintegrin and metalloproteinase domain-containing protein 10): listed by ConnectomeDB2025; PMID 16239146, 23108669
EFNA3 (Ephrin-A3): listed by NicheNet v1; predicted
EFNA4 (Ephrin-A4): listed by NicheNet v1; predicted
EFNB3 (Ephrin-B3): listed by NicheNet v1; predicted
EPHB3 (Ephrin type-B receptor 3): listed by NicheNet v1; predicted
EPHB4 (Ephrin type-B receptor 4): listed by NicheNet v1; predicted
F8WCM8: listed by OmniPath ligrecextra
TGFBR1 (TGF-beta receptor type-1): listed by NicheNet v1; predicted

Ligand: EFNA5
Protein name: Ephrin-A5